RHEA:36823: archaetidylinositol phosphate synthase

Enzyme classification: EC 2.7.8.39, archaetidylinositol phosphate synthase
Equation: CDP-2,3-bis-O-(phytanyl)-sn-glycerol + 1D-myo-inositol 3-phosphate = saturated 1-archaetidyl-1D-myo-inositol 3-phosphate + CMP + H(+)
Participants:
- CDP-2,3-bis-O-(phytanyl)-sn-glycerol [CDP-2,3-bis-O-(phytanyl)-sn-glycerol(2−)]: CHEBI:74004; formula C52H99N3O13P2, charge -2; SMILES CC(C)CCC[C@@H](C)CCC[C@@H](C)CCC[C@@H](C)CCOC[C@@H](COP(=O)([O-])OP(=O)([O-])OC[C@H]1O[C@@H](n2ccc(N)nc2=O)[C@H](O)[C@@H]1O)OCC[C@H](C)CCC[C@H](C)CCC[C@H](C)CCCC(C)C
- 1D-myo-inositol 3-phosphate [1D-myo-inositol 3-phosphate(2−)]: CHEBI:58401; formula C6H11O9P, charge -2; SMILES O=P([O-])([O-])O[C@@H]1[C@@H](O)[C@H](O)[C@@H](O)[C@H](O)[C@@H]1O
- saturated 1-archaetidyl-1D-myo-inositol 3-phosphate [1-archaetidyl-1D-myo-inositol 3-phosphate(3−)]: CHEBI:74006; formula C49H97O14P2, charge -3; SMILES CC(C)CCC[C@@H](C)CCC[C@@H](C)CCC[C@@H](C)CCOC[C@@H](COP(=O)([O-])O[C@@H]1[C@H](O)[C@H](OP(=O)([O-])[O-])[C@@H](O)[C@H](O)[C@H]1O)OCC[C@H](C)CCC[C@H](C)CCC[C@H](C)CCCC(C)C
- CMP [cytidine 5'-monophosphate(2−)]: CHEBI:60377; formula C9H12N3O8P, charge -2; SMILES Nc1ccn([C@@H]2O[C@H](COP(=O)([O-])[O-])[C@@H](O)[C@H]2O)c(=O)n1
- H(+) [hydron]: CHEBI:15378; formula H, charge 1; SMILES [H+]
Reaction SMILES (left to right): CC(C)CCC[C@@H](C)CCC[C@@H](C)CCC[C@@H](C)CCOC[C@@H](COP(=O)([O-])OP(=O)([O-])OC[C@H]1O[C@@H](N2C=CC(N)=NC2=O)[C@H](O)[C@@H]1O)OCC[C@H](C)CCC[C@H](C)CCC[C@H](C)CCCC(C)C.O=P([O-])([O-])O[C@@H]1[C@@H](O)[C@H](O)[C@@H](O)[C@H](O)[C@@H]1O>>CC(C)CCC[C@@H](C)CCC[C@@H](C)CCC[C@@H](C)CCOC[C@@H](COP(=O)([O-])O[C@@H]1[C@H](O)[C@H](OP(=O)([O-])[O-])[C@@H](O)[C@H](O)[C@H]1O)OCC[C@H](C)CCC[C@H](C)CCC[C@H](C)CCCC(C)C.NC1=NC(=O)N([C@@H]2O[C@H](COP(=O)([O-])[O-])[C@@H](O)[C@H]2O)C=C1.[H+]
Status: approved, chemically balanced.
Cross-references: MetaCyc RXN-14403; KEGG R10464

Enzymes curated in Swiss-Prot (4 proteins, 4 organisms):
- Aeropyrum pernix (strain ATCC 700893 / DSM 11879 / JCM 9820 / NBRC 100138 / K1): APE_1526.1, Archaetidylinositol phosphate synthase (Q9YBS3; experimental; PMID:24269814)
- Methanothermobacter thermautotrophicus (strain ATCC 29096 / DSM 1053 / JCM 10044 / NBRC 100330 / Delta H) (Methanobacterium thermoautotrophicum): MTH_1691, Archaetidylinositol phosphate synthase (O27726; experimental; PMID:19740749)
- Saccharolobus solfataricus (strain ATCC 35092 / DSM 1617 / JCM 11322 / P2) (Sulfolobus solfataricus): pgsA, Archaetidylinositol phosphate synthase (Q7LXU6; experimental; PMID:24269814)
- Pyrococcus horikoshii (strain ATCC 700860 / DSM 12428 / JCM 9974 / NBRC 100139 / OT-3): PH0460, Archaetidylinositol phosphate synthase (O58215; by similarity)

Literature: PMID:19740749
